Pathway: UDP-N-acetyl-alpha-D-glucosamine biosynthesis
Organism: Streptococcus pneumoniae (strain 70585)

Class: Nucleotide-sugar biosynthesis

Sub-pathway: N-acetyl-alpha-D-glucosamine 1-phosphate from alpha-D-glucosamine 6-phosphate (route II)
Step 2 of 2: Bifunctional protein GlmU, gene glmU (SP70585_1029), UniProt C1C6W6, EC 2.7.7.23, 2.3.1.157
  alpha-D-glucosamine 1-phosphate + acetyl-CoA = N-acetyl-alpha-D-glucosamine 1-phosphate + CoA + H(+) [RHEA:13725]
  N-acetyl-alpha-D-glucosamine 1-phosphate + UTP + H(+) = UDP-N-acetyl-alpha-D-glucosamine + diphosphate [RHEA:13509]
  Cofactors: Mg(2+)
  Location: Cytoplasm
  Evidence for the pathway: by sequence model

Sub-pathway: UDP-N-acetyl-alpha-D-glucosamine from N-acetyl-alpha-D-glucosamine 1-phosphate
Step 1 of 1: Bifunctional protein GlmU, gene glmU (SP70585_1029), UniProt C1C6W6, EC 2.7.7.23, 2.3.1.157
  alpha-D-glucosamine 1-phosphate + acetyl-CoA = N-acetyl-alpha-D-glucosamine 1-phosphate + CoA + H(+) [RHEA:13725]
  N-acetyl-alpha-D-glucosamine 1-phosphate + UTP + H(+) = UDP-N-acetyl-alpha-D-glucosamine + diphosphate [RHEA:13509]
  Cofactors: Mg(2+)
  Location: Cytoplasm
  Function: Catalyzes the last two sequential reactions in the de novo biosynthetic pathway for UDP-N-acetylglucosamine (UDP-GlcNAc). The C-terminal domain catalyzes the transfer of acetyl group from acetyl coenzyme A to glucosamine-1-phosphate (GlcN-1-P) to produce N-acetylglucosamine-1-phosphate (GlcNAc-1-P), which is converted into UDP-GlcNAc by the transfer of uridine 5-monophosphate (from uridine 5-triphosphate), a reaction catalyzed by the N-terminal domain.
  Evidence for the pathway: by sequence model
